Organism: Saccharomyces cerevisiae S288C

Components:
- SHO1 (High osmolarity signaling protein SHO1, UniProt P40073)
- INN1 (Ingression protein 1, UniProt P53901)
- HOF1 (Cytokinesis protein 2, UniProt Q05080)
- CYK3 (Cytokinesis protein 3, UniProt Q07533)

Evidence: biological system reconstruction evidence based on inference from background scientific knowledge used in manual assertion (ECO:0005547)

Complex: HICS complex
Complex Portal accession: CPX-1140

Appears to have a role in cytokinesis. May connect the actin-myosin ring to the plasma membrane.

Gene Ontology: HICS complex (GO:0044697); cellular bud neck (GO:0005935); mitotic cytokinetic process (GO:1902410); membrane (GO:0016020)